Organism: Homo sapiens
Category: Metabolite Pathway / Physiological

## Summary
Aldosterone is a hormone produced in the zona glomerulosa of the adrenal cortex. It's function is to act on the distal convoluted tubule and the collecting duct of the nephron to make them more permeable to sodium to allow for its reuptake (in addition to allowing potassium wasting). As a result, water follows the sodium back into the body. The water retention contributes to an increased blood volume. Angiotensin II from the circulation binds to receptors on the zona glomerulosa cell membrane, activating the G protein and triggering a signaling cascade. The end result is the activation of the steroidogenic acute regulatory (StAR) protein that permits cholesterol uptake into the mitochondria. From there, cholesterol undergoes a series of reactions in both the mitochondrion and the smooth endoplasmic reticulum (steroidogenesis) where it finally becomes aldosterone.

## Steps
1. Gαq (Homo sapiens)_Guanosine diphosphate_Gβγ (Homo sapiens)_Type-1 angiotensin II receptor (Homo sapiens) (GNB1, GNG2, GNAQ, AGTR1) => Gβγ (GNB1, GNG2) + Angiotensin II_Type-1 angiotensin II receptor (Homo sapiens) (AGTR1) + Guanosine triphosphate_Gαq (Homo sapiens) (GNAQ)
2. Cholesterol => Pregnenolone; catalyst: Cholesterol side-chain cleavage enzyme, mitochondrial (CYP11A1); in Mitochondrion
3. Transport: Pregnenolone [Endoplasmic Reticulum] => Pregnenolone [Mitochondrion]
4. Pregnenolone + NAD => Progesterone + Hydrogen Ion + NADH; catalyst: 3 beta-hydroxysteroid dehydrogenase/Delta 5-->4-isomerase type 1 (HSD3B1); in Endoplasmic Reticulum
5. Reduced acceptor + Progesterone + Oxygen => Acceptor + Deoxycorticosterone + Water; catalyst: Steroid 21-hydroxylase (CYP21A2); EC 1.14.99.10; in Endoplasmic Reticulum
6. Transport: Deoxycorticosterone [Endoplasmic Reticulum] => Deoxycorticosterone [Mitochondrion]
7. Reduced adrenal ferredoxin + 2 Hydrogen + Deoxycorticosterone + Oxygen => Water + Oxidized adrenal ferredoxin + Corticosterone; catalyst: Cytochrome P450 11B2, mitochondrial (CYP11B2)
8. Reduced adrenal ferredoxin + Oxygen + Corticosterone => Water + Oxidized adrenal ferredoxin + 18-Hydroxycorticosterone; catalyst: Cytochrome P450 11B2, mitochondrial (CYP11B2)
9. Reduced adrenal ferredoxin + 18-Hydroxycorticosterone + Oxygen => 2 Water + Oxidized adrenal ferredoxin + Aldosterone; catalyst: Cytochrome P450 11B2, mitochondrial (CYP11B2); in Mitochondrion

## Regulation
Angiotensin II activates (+) [Gαq:Guanosine diphosphate:Gβγ:Type-1 angiotensin II receptor]

## Proteins
Gβ (GNB1, P62873); 3 beta-hydroxysteroid dehydrogenase/Delta 5-->4-isomerase type 1 (HSD3B1, P14060); Gγ (GNG2, P59768); Cytochrome P450 11B2, mitochondrial (CYP11B2, P19099); Steroid 21-hydroxylase (CYP21A2, P08686); Type-1 angiotensin II receptor (AGTR1, P30556); Cholesterol side-chain cleavage enzyme, mitochondrial (CYP11A1, P05108); Guanine nucleotide-binding protein G(q) subunit alpha (GNAQ, P50148); Reduced adrenal ferredoxin; Oxidized adrenal ferredoxin

## Metabolites
18-Hydroxycorticosterone; Acceptor; Aldosterone; Angiotensin II; Cholesterol; Corticosterone; Deoxycorticosterone; Guanosine diphosphate; Guanosine triphosphate; Hydrogen; Hydrogen Ion; NAD; NADH; Oxygen; Pregnenolone; Progesterone; Reduced acceptor; Water

## References
PMID 27524977, PMID 23628605, PMID 27108799, PMID 3095147, PMID 16710414, PMID 10833460, PMID 17974005, PMID 15489334, PMID 19078957

Pathway: Aldosterone from Steroidogenesis (SMP0121126, PW122401)